MNXR162727: Glucuronidation of the open acid form of simvastatin

Reaction: UDP (MNXM1102128) + Simvastatin-acyl-glucuronide (MNXM744884) = UDP-alpha-D-glucuronate (MNXM1104890) + simvastatin hydroxy acid (MNXM21754)
Mass and charge balanced.
Compounds:
- UDP (MNXM1102128; chebi:58223), C9H11N2O12P2, charge -3, SMILES O=C1C=CN([C@@H]2O[C@H](COP(=O)([O-])OP(=O)([O-])[O-])[C@@H](O)[C@H]2O)C(=O)N1
- Simvastatin-acyl-glucuronide (MNXM744884; biggM:simvgluc), C31H48O12, charge 0, SMILES CCC(C)(C)C(=O)OC1CC(C)C=C2C=CC(C)C(CCC(O)CC(O)CC(=O)OC3OC(C(=O)O)C(O)C(O)C3O)C21
- UDP-alpha-D-glucuronate (MNXM1104890; chebi:58052), C15H19N2O18P2, charge -3, SMILES O=C1C=CN([C@@H]2O[C@H](COP(=O)([O-])OP(=O)([O-])O[C@H]3O[C@H](C(=O)[O-])[C@@H](O)[C@H](O)[C@H]3O)[C@@H](O)[C@H]2O)C(=O)N1
- simvastatin hydroxy acid (MNXM21754; chebi:169041), C25H40O6, charge 0, SMILES CCC(C)(C)C(=O)O[C@H]1C[C@@H](C)C=C2C=C[C@H](C)[C@H](CC[C@@H](O)C[C@@H](O)CC(=O)O)[C@H]21

The same reaction in each source database:
- BiGG SMVGLUChep (Glucuronidation of the open acid form of simvastatin): UDP C9H11N2O12P2 + Simvastatin-acyl-glucuronide = UDP-D-glucuronate + Simvastatin dihydroxy acid form
- VMH SMVGLUChep: UDP-D-glucuronate + simvastatin dihydroxy acid form => UDP + simvastatin-acyl-glucuronide
